Pathway figure: The potential molecular mechanism of KIFC1 as a key regulator in PC progression
Paper: KIFC1 Overexpression Promotes Pancreatic Carcinoma Progression via Stabilising BUB1B
. Ao Cui, et al. J Cell Mol Med. 2025 Aug;29(16). PMC12379544, F8
Possible Homo sapiens genes, matched automatically to the figure's text: KIFC1, FBXW7, BUB1B, CTNNB1, BUB1, CCND1

Caption: Schematic illustration of the potential molecular mechanism of KIFC1 as a key regulator in PC progression. KIFC1 overexpression promotes PC progression via the BUB1B/WNT/β‐catenin pathway
